MNXR165769: alcohol dehydrogenase (NADP(+))

Reaction: an aldehyde + NADPH = NADP(+) + a primary alcohol
Not balanced or not checked.
Compounds:
- an aldehyde (MNXM277; chebi:17478), CHO*, charge 0, SMILES [*]C=O
- NADPH (MNXM738702; chebi:57783), C21H26N7O17P3, charge -4, SMILES NC(=O)C1=CN([C@@H]2O[C@H](COP(=O)([O-])OP(=O)([O-])OC[C@H]3O[C@@H](N4C=NC5=C4N=CN=C5N)[C@H](OP(=O)([O-])[O-])[C@@H]3O)[C@@H](O)[C@H]2O)C=CC1
- NADP(+) (MNXM5; chebi:58349), C21H25N7O17P3, charge -3, SMILES NC(=O)C1=CC=C[N+]([C@@H]2O[C@H](COP(=O)([O-])OP(=O)([O-])OC[C@H]3O[C@@H](N4C=NC5=C4N=CN=C5N)[C@H](OP(=O)([O-])[O-])[C@@H]3O)[C@@H](O)[C@H]2O)=C1
- a primary alcohol (MNXM730353; chebi:15734), CH3O*, charge 0, SMILES [*]CO
EC numbers: 1.1.1.2 (alcohol dehydrogenase (NADP(+))); 1.1.1.71 (alcohol dehydrogenase [NAD(P)(+)])

The same reaction in each source database:
- Rhea 15937: a primary alcohol + NADP(+) = an aldehyde + NADPH + H(+)
